Curated chemical-gene interactions, Comparative Toxicogenomics Database
Organism: Canis lupus familiaris

Effects on cell and tissue processes:
- the compound inhibits the reaction [Caffeine results in increased positive regulation of ryanodine-sensitive calcium-release channel activity], in Pulmonary Artery, Muscle, Smooth, Vascular, Cells, Cultured (PMID 17640951)

Compound: cyclopiazonic acid (MeSH C000543)
